Impairments in Brain Bioenergetics in Aging and Tau Pathology: A Chicken and Egg Situation?
Impairments in Brain Bioenergetics in Aging and Tau Pathology: A Chicken and Egg Situation?. Amandine Grimm. Cells. 2021 Oct;10(10):2531. PMC8533761, F1

Impact of aging on brain glucose metabolism. Glucose (Gluc.), derived from nutritional sources, is transported to the brain through the blood flow. After entering astrocytes via glucose transporter 1 (GLUT1), glucose is either metabolized via the glycolytic pathway to form pyruvate (Pyr.) or stored as glycogen. Pyruvate is then converted into lactate by the lactate dehydrogenase 5 (LDH5) and, according to the astrocyte-neuron lactate shuttle hypothesis, transported to neurons via the monocarboxylic acid transporters 1, 2, and 4 (MCT1 and 4 at the astrocyte membrane, MCT2 at the neuron membrane). Due to the pyruvate dehydrogenase kinase 4 (PDK4)-dependent inhibition of pyruvate dehydrogenase (PDH), astrocytes have only limited oxidative phosphorylation (OxPhos) activity and rely on glycolysis for ATP production. Lactate entering in neurons is converted to pyruvate via the lactate dehydrogenase 1 (LDH1) and enters in the tricyclic acid cycle (TCA), generating substrates for OxPhos and ATP production. Glucose can also enter neurons via the glucose transporter 3 (GLUT3). However, due to the constant proteasome degradation of the 6-phosphofructo-2-kinase/fructose 2,6-biphosphatase, isoform 3 (PFKFB3), neurons have low glycolytic capacity. Therefore, glucose is mainly metabolized via the pentose phosphate pathway (PPP) to generate reduced nicotinamide adenine dinucleotide phosphate (NADPH). NADPH is then used to produce oxidized antioxidants such as glutathione, which are paramount to regulate the reduction/oxidation state in neurons. Of note, reactive oxygen species (ROS) are by-products of OxPhos activity, which are neutralized by antioxidant defenses (e.g., GSH/GSSG system). The red arrows indicate proteins and molecules that are impacted (↑ increased/↓ decreased) in brain aging. Abbreviations: 6PG, 6-phos-phogluconate; ETC, electron transport chain; F6P, fructose-6-phosphate; F1, 6P, fructose-1,6-diphosphate; F2, 6P, fructose-2,6-diphosphate; G3P, glyceraldehyde-3-phosphate; GSH/GSSG, reduced/oxidized glutathione; HK, hexokinaseG6P, glucose-6-phosphate; G3P, glucose-3-phosphate; PKF1, phosphofructokinase 1; R5P, ribulose-5-phosphate.

Text mining of the figure suggests these Homo sapiens genes: F2, PFKFB3, PDK4
